MNXR175750: phosphomevalonate decarboxylase

Reaction: isopentenyl phosphate + CO2 + H2O = H(+) + (R)-5-phosphomevalonate
Mass and charge balanced.
Compounds:
- isopentenyl phosphate (MNXM11919; chebi:65078), C5H9O4P, charge -2, SMILES C=C(C)CCOP(=O)([O-])[O-]
- CO2 (MNXM13; chebi:16526), CO2, charge 0, SMILES O=C=O
- H2O (WATER; mnx:WATER), H2O, charge 0, SMILES [H]O[H]
- H(+) (MNXM1; mnx:PROTON), H, charge 1, SMILES [H+]
- (R)-5-phosphomevalonate (MNXM738283; chebi:58146), C6H10O7P, charge -3, SMILES C[C@@](O)(CCOP(=O)([O-])[O-])CC(=O)[O-]

The same reaction in each source database:
- ModelSEED rxn20838 (phosphomevalonate decarboxylase; RXN-10067.c): H+ + 5-phosphomevalonate = H2O + CO2 + Isopentenyl phosphate
